Organism: Homo sapiens

Ligands in cell-cell communication lists:
1. DAG1 (Dystroglycan 1): listed by Baccin 2019 (via LIANA); most lists have ligand and receptor the other way round

Receptor: LAMB2
Protein name: Laminin subunit beta-2